Type: synthetic organic

Targets:
1. P2X7 [P2RX7] (allosteric modulator, negative; human; PMID 18071294)
2. P2X7 [P2rx7] (antagonist; pKd 8.7; rat; PMID 18071294)
3. P2X7 [P2RX7] (antagonist; pKd 8.9; human; PMID 18071294)

Ligand: AZ10606120